A lipid-related gene of Saccharomyces cerevisiae S288c (LIPID MAPS Proteome Database).

EC Number: 3.1.4.-
Disruption Phenotype: Leads to the accumulation of phosphatidyl glycerol. {ECO:0000269 PubMed:18434318}.
Function: Phosphatidylglycerol phospholipase required for the removal of excess phosphatidylglycerol (PG) via a phospholipase C- type degradation mechanism. {ECO:0000269 PubMed:16172116, ECO:0000269 PubMed:18434318}.
Similarity: Belongs to the glycerophosphoryl diester phosphodiesterase family. {ECO:0000305}.
Similarity: Contains 1 GP-PDE domain. {ECO:0000305}.
Subcellular Location: Mitochondrion membrane {ECO:0000269 PubMed:12514182, ECO:0000269 PubMed:14576278, ECO:0000269 PubMed:16823961, ECO:0000269 PubMed:18434318}; Single- pass type IV membrane protein {ECO:0000269 PubMed:12514182, ECO:0000269 PubMed:14576278, ECO:0000269 PubMed:16823961, ECO:0000269 PubMed:18434318}.
KEGG pathways: Glycerophospholipid metabolism
BioCyc pathways: phosphatidylglycerol degradation
GO function: glycerophosphodiester phosphodiesterase activity (IEA); phosphatidylglycerol phospholipase C activity (IDA)
GO process: glycerol metabolic process (IEA); glycerophospholipid catabolic process (IMP); phosphatidylglycerol catabolic process (IMP)
GO component: integral component of membrane (IEA); lipid particle (IDA); mitochondrion (IDA)
Domains: Glycerophosphoryl diester phosphodiesterase; PLC-like phosphodiesterase, TIM beta/alpha-barrel domain

This is PGC1, Pgc1p (Saccharomyces cerevisiae S288c).